Polycomb repressive complex 1, RING1-PCGF2-CBX7-PHC2 variant
Organism: Homo sapiens
Complex Portal accession: CPX-2601
Also called: RING1A-PCGF2-CBX7-PHC2 complex; cPRC1.2 complex; Canonical PRC1 complex

E3 ubiquitin-protein ligase that acts as a transcriptional repressor by mediating the monoubiquitination of Lys-119 of histone H2A, compacting chromatin, stalling RNA polymerase II and transcriptionally silencing genes. CBX7 plays a role in stem cell self-renewal.

Properties: The RING1 and PCGF component associate through extensive contacts between partially hydrophilic surfaces of their RING fingers, forming a heterodimeric RING ubiquitin ligase. The Ub-like motif in RING1 binds the CBX protein. Ub-like motifs of PCGF2/4 proteins bind PHC family members. PRC1 aggregates may form in a cooperativity-driven, hierarchical manner, for example through heterodimerization of RING1-RING2. MBT domain (IPR004092) proteins are often found associated with these complexes.

Gene Ontology: chromatin (GO:0000785); heterochromatin formation (GO:0031507); PRC1 complex (GO:0035102); negative regulation of DNA-templated transcription (GO:0045892); histone ubiquitin ligase activity (H2A-K119 specific) (GO:0140862)

Components:
1. CBX7 (Chromobox protein homolog 7, UniProt O95931)
2. PCGF2 (Polycomb group RING finger protein 2, UniProt P35227)
3. RING1 (E3 ubiquitin-protein ligase RING1, UniProt Q06587)
4. PHC2 (Polyhomeotic-like protein 2, UniProt Q8IXK0)

EC: 2.3.2.27
Evidence: biological system reconstruction evidence based on inference from background scientific knowledge used in manual assertion (ECO:0005547)
References: PMID 33202645, PMID 34009336, PMID 34659360, PMID 34680880, PMID 28087428